# Ibutilide
KEGG drug group DG00205

Class
* Cardiovascular agent
* DG01653  Antiarrhythmics
* DG01648  Class III antiarrhythmic agent

Members
* D08060  Ibutilide (INN)
* D00648  Ibutilide fumarate (USP)  <US>

Comment
* ATC code: C01BD05
